(3R)-hydroxy-(9Z)-hexadecenoyl-[ACP] (cpd42621) in ModelSEED biochemistry

Formed in:
- NADPH + H+ + 3-oxo-(9Z)-hexadecenoyl-[ACP] <=> NADP + (3R)-hydroxy-(9Z)-hexadecenoyl-[ACP] (rxn53790)
Consumed in:
- (3R)-hydroxy-(9Z)-hexadecenoyl-[ACP] <=> H2O + (2E,9Z)-hexadecadienoyl-[ACP] (rxn53791)